One subsystem of OptFlux repository model iOD907, a genome-scale metabolic model of Kluyveromyces lactis NRRL Y-1140: 2 reactions.

- C01164 7-Dehydrocholesterol + C00205_hn → C05443_Vitamin D3_C27H44O in the cytoplasmic. R03311 C3 (7-Dehydrocholesterol+hn=>VitaminD3), no gene assigned.
- C01694 Ergosterol + C00205_hn → C05441_Vitamin D2_C28H44O in the cytoplasmic. R03677 C3 (Ergosterol+hn=>VitaminD2), no gene assigned.

Subsystem: Non enzymatic and Steroid biosynthesis